FBXO42: innate immunity interactions
Curated in InnateDB. Organism: Homo sapiens.

NEDD8 physically associates with FBXO42 (physical association). anti tag coimmunoprecipitation, epithelial cell, embryonic kidney cell line, PMID 21145461